Pseudomonas aeruginosa Lipid A precursor (cpd17068) in ModelSEED biochemistry

formula C56H102N2O23P2, charge 0

Formed in:
- ATP + Pseudomonas Lipid A Disaccharide <=> ADP + H+ + Pseudomonas aeruginosa Lipid A precursor (rxn13880)
Consumed in:
- Dodecanoyl-ACP + 2-hydroxydodecanoyl-[acyl-carrier protein] + Pseudomonas aeruginosa Lipid A precursor <=> 2 ACP + Pseudomonas aeruginosa Lipid A (rxn13872)
- 2 Dodecanoyl-ACP + Pseudomonas aeruginosa Lipid A precursor <=> 2 ACP + Pseudomonas aeruginosa Lipid A (rxn13873)